Pathway figure: A schematic representation depicting alteration in QS pathway and virulence factors producing genes by thyme oil and its outcome on disease development in rice leaves
Paper: Thyme Oil Reduces Biofilm Formation and Impairs Virulence of Xanthomonas oryzae. Akanksha Singh, et al. Front Microbiol. 2017;8:1074. PMC5468448, F12
